A lipid-related gene of Macaca mulatta (LIPID MAPS Proteome Database).

GO process: intracellular signal transduction (IEA); negative regulation of T cell activation (IEA)
GO component: membrane raft (IEA); plasma membrane (IEA)

This is PAG1, phosphoprotein associated with glycosphingolipid microdomains 1 (Macaca mulatta).